# Multidrug resistance-associated protein 7 (ABCC10, UniProt Q5T3U5)

Organism: Homo sapiens

## Function
ATP-dependent transporter probably involved in cellular detoxification through lipophilic anion extrusion.

## Transport
2-Hydroxynevirapine glucuronide: Liver, Cytoplasm => Cytosol; transporter in Liver, Hepatocyte, Cell Membrane
3-Hydroxynevirapine glucuronide: Liver, Cytoplasm => Cytosol; transporter in Liver, Hepatocyte, Cell Membrane
12-Hydroxynevirapine glucuronide: Liver, Cytoplasm => Cytosol; transporter in Liver, Hepatocyte, Cell Membrane
8-Hydroxynevirapine glucuronide: Liver, Cytoplasm => Cytosol; transporter in Liver, Hepatocyte, Cell Membrane
Vinblastine [Cytosol] + Water [Cytosol] + Adenosine triphosphate [Cytosol] => Vinblastine [Extracellular Space] + Phosphate [Cytosol] + Adenosine diphosphate [Cytosol]; enzyme in Cell Membrane
Vindesine [Cytosol] + Adenosine triphosphate [Cytosol] + Water [Cytosol] => Vindesine [Extracellular Space] + Adenosine diphosphate [Cytosol] + Phosphate [Cytosol]; enzyme in Cell Membrane
Vincristine [Cytosol] + Adenosine triphosphate [Cytosol] + Water [Cytosol] => Vincristine [Extracellular Space] + Adenosine diphosphate [Cytosol] + Phosphate [Cytosol]; enzyme in Cell Membrane
Vinorelbine [Cytosol] + Adenosine triphosphate [Cytosol] + Water [Cytosol] => Vinorelbine [Extracellular Space] + Adenosine diphosphate [Cytosol] + Phosphate [Cytosol]; enzyme in Cell Membrane
12-Hydroxynevirapine glucuronide [Liver, Cytoplasm] + Adenosine triphosphate [Liver, Cytoplasm] + Water [Liver, Cytoplasm] => 12-Hydroxynevirapine glucuronide [Extracellular Space] + Adenosine diphosphate [Liver, Cytoplasm] + Phosphate [Liver, Cytoplasm]; enzyme in Liver, Hepatocyte, Cell Membrane
2-Hydroxynevirapine glucuronide [Liver, Cytoplasm] + Adenosine triphosphate [Liver, Cytoplasm] + Water [Liver, Cytoplasm] => 2-Hydroxynevirapine glucuronide [Extracellular Space] + Adenosine diphosphate [Liver, Cytoplasm] + Phosphate [Liver, Cytoplasm]; enzyme in Liver, Hepatocyte, Cell Membrane
8-Hydroxynevirapine glucuronide [Liver, Cytoplasm] + Adenosine triphosphate [Liver, Cytoplasm] + Water [Liver, Cytoplasm] => 8-Hydroxynevirapine glucuronide [Extracellular Space] + Adenosine diphosphate [Liver, Cytoplasm] + Phosphate [Liver, Cytoplasm]; enzyme in Liver, Hepatocyte, Cell Membrane
3-Hydroxynevirapine glucuronide [Liver, Cytoplasm] + Adenosine triphosphate [Liver, Cytoplasm] + Water [Liver, Cytoplasm] => 3-Hydroxynevirapine glucuronide [Extracellular Space] + Adenosine diphosphate [Liver, Cytoplasm] + Phosphate [Liver, Cytoplasm]; enzyme in Liver, Hepatocyte, Cell Membrane